Protein lipoylation via exogenous pathway in Thermoplasma acidophilum (strain ATCC 25905 / DSM 1728 / JCM 9062 / NBRC 15155 / AMRC-C165)

Class: Protein modification

Sub-pathway: protein N(6)-(lipoyl)lysine from lipoate
Step 1 of 2: Lipoate-protein ligase A subunit 1, gene lplA (Ta0514), UniProt Q9HKT1, EC 6.3.1.20
  L-lysyl-[lipoyl-carrier protein] + (R)-lipoate + ATP = N(6)-[(R)-lipoyl]-L-lysyl-[lipoyl-carrier protein] + AMP + diphosphate + H(+) [RHEA:49288] PMID:19520844, PMID:19594830
  Location: Cytoplasm
  Function: Part of a lipoate-protein ligase complex that catalyzes both the ATP-dependent activation of exogenously supplied lipoate to lipoyl-AMP and the transfer of the activated lipoyl onto the lipoyl domains of lipoate-dependent enzymes. Can also use octanoate as substrate.
Step 1 of 2: Lipoate-protein ligase A subunit 2, gene lplB (Ta0513), UniProt Q9HKT2, EC 6.3.1.20
  L-lysyl-[lipoyl-carrier protein] + (R)-lipoate + ATP = N(6)-[(R)-lipoyl]-L-lysyl-[lipoyl-carrier protein] + AMP + diphosphate + H(+) [RHEA:49288] PMID:19520844, PMID:19594830
Step 2 of 2: Lipoate-protein ligase A subunit 1, gene lplA (Ta0514), UniProt Q9HKT1, EC 6.3.1.20
  L-lysyl-[lipoyl-carrier protein] + (R)-lipoate + ATP = N(6)-[(R)-lipoyl]-L-lysyl-[lipoyl-carrier protein] + AMP + diphosphate + H(+) [RHEA:49288] PMID:19520844, PMID:19594830
  Location: Cytoplasm
  Function: Part of a lipoate-protein ligase complex that catalyzes both the ATP-dependent activation of exogenously supplied lipoate to lipoyl-AMP and the transfer of the activated lipoyl onto the lipoyl domains of lipoate-dependent enzymes. Can also use octanoate as substrate.
Step 2 of 2: Lipoate-protein ligase A subunit 2, gene lplB (Ta0513), UniProt Q9HKT2, EC 6.3.1.20
  L-lysyl-[lipoyl-carrier protein] + (R)-lipoate + ATP = N(6)-[(R)-lipoyl]-L-lysyl-[lipoyl-carrier protein] + AMP + diphosphate + H(+) [RHEA:49288] PMID:19520844, PMID:19594830
